Dgka, diacylglycerol kinase, alpha (Mus musculus)

Lipid-related gene in the LIPID MAPS Proteome Database (LMP001524). Gene ID 13139. UniProt O88673.

Synonyms: 80kDa; AW146112; Dagk1
Alternate names: diacylglycerol kinase alpha; DGK-alpha; DAG kinase alpha; diglyceride kinase alpha; 80 kDa diacylglycerol kinase; diacylglycerol kinase alpha Flt2-Pr2; truncated diacylglycerol kinase alpha Flt1-Pr1; truncated diacylglycerol kinase alpha Flt1-Pr2
Map Location: 10 D3 10 77.14 cM
EC Number: 2.7.1.107
Catalytic Activity: ATP + 1,2-diacyl-sn-glycerol = ADP + 1,2- diacyl-sn-glycerol 3-phosphate.
Enzyme Regulation: Stimulated by calcium and phosphatidylserine. Phosphorylated by protein kinase C (By similarity). {ECO:0000250}.
Function: Upon cell stimulation converts the second messenger diacylglycerol into phosphatidate, initiating the resynthesis of phosphatidylinositols and attenuating protein kinase C activity. {ECO:0000250}.
Similarity: Belongs to the eukaryotic diacylglycerol kinase family. {ECO:0000305}.
Similarity: Contains 1 DAGKc domain. {ECO:0000255 PROSITE- ProRule:PRU00783}.
Similarity: Contains 2 EF-hand domains. {ECO:0000255 PROSITE- ProRule:PRU00448}.
Similarity: Contains 2 phorbol-ester/DAG-type zinc fingers. {ECO:0000255 PROSITE-ProRule:PRU00226}.
Subunit: Monomer. {ECO:0000250}.
KEGG pathways: Glycerolipid metabolism; Glycerophospholipid metabolism; Metabolic pathways
GO function: ATP binding (IEA); calcium ion binding (IEA); diacylglycerol kinase activity (IDA); NAD+ kinase activity (IEA); phospholipid binding (IDA)
GO process: intracellular signal transduction (IEA); protein kinase C-activating G-protein coupled receptor signaling pathway (IEA)
GO component: cytosol (IDA); plasma membrane (IDA)
Domains: ATP-NAD kinase-like domain; Diacylglycerol kinase type I, N-terminal; Diacylglycerol kinase, accessory domain; Diacylglycerol kinase, catalytic domain; EF-Hand 1, calcium-binding site; EF-hand domain; EF-hand domain pair; Protein kinase C-like, phorbol ester/diacylglycerol-binding domain